L-glutamate degradation V (via hydroxyglutarate) (MetaCyc pathway; reactions matched in BKMS-react)

- alanine dehydrogenase (EC 1.4.1.1) [Bacillus subtilis subsp. subtilis str. 168 ald]; glutamate synthase (NADH) (EC 1.4.1.14) [Saccharomyces cerevisiae S288C GLT1; Arabidopsis thaliana GLT1]; glutamate dehydrogenase (EC 1.4.1.2) [Saccharomyces cerevisiae S288C GDH2; Bacillus subtilis subsp. subtilis str. 168 rocG, gudB]; aspartate dehydrogenase (EC 1.4.1.21); secondary-alkyl amine dehydrogenase [NAD(P)+] (EC 1.4.1.28); glutamate dehydrogenase [NAD(P)+] (EC 1.4.1.3) [Homo sapiens GLUD1, GLUD2; Mus musculus Glud1; Arabidopsis thaliana GDH1, GDH2, GSH3]; glutamate dehydrogenase (NADP+) (EC 1.4.1.4) [Saccharomyces cerevisiae S288C GDH1, GDH3; Escherichia coli K-12 gdhA]; L-amino-acid dehydrogenase (EC 1.4.1.5): L-glutamate + H2O + NAD+ = 2-oxoglutarate + NH3 + NADH + H+
   note: NADPH (ec 1.4.1.3 and 1.4.1.4, see R00248); natural substrates
   ids: KEGG R00243; MetaCyc GLUTAMATE-DEHYDROGENASE-NADP+-RXN_WOP,GLUTAMATE-DEHYDROGENASE-RXN; SABIO-RK 755; BRENDA BR36868
- glutaconyl-CoA decarboxylase (EC 7.2.4.5): (2E)-4-carboxybut-2-enoyl-CoA + Na+[side 1] = (2E)-but-2-enoyl-CoA + CO2 + Na+[side 2]
   note: natural substrates
   ids: MetaCyc RXN-19739; BRENDA BR48314
- 3-hydroxypropionyl-CoA dehydratase (EC 4.2.1.116); short-chain-enoyl-CoA hydratase (EC 4.2.1.150); enoyl-CoA hydratase (EC 4.2.1.17) [Homo sapiens HADHA, ECHS1, EHHADH; Mus musculus Hadha, Echs1, Ehhadh; Escherichia coli K-12 fadB, fadJ, paaF; Arabidopsis thaliana AIM1, ECHIA, At4g16800, MFP2; Bacillus subtilis subsp. subtilis str. 168 fadB]; medium-chain acyl-CoA dehydrogenase (EC 1.3.8.7) [Homo sapiens ACAD9, ACADL, ACADM; Mus musculus Acad9, Acadl, Acadm; Escherichia coli K-12 fadE]: a short-chain (3S)-3-hydroxyacyl-CoA = a short-chain trans-2-enoyl-CoA + H2O
   note: natural substrates
   ids: KEGG R03026; MetaCyc RXN-11667,RXN-15014; SABIO-RK 2876; BRENDA BR51003
-  (EC 4.2.1); (R)-2-hydroxyglutaryl-CoA dehydratase (EC 4.2.1.167): (R)-2-hydroxyglutaryl-CoA = (E)-glutaconyl-CoA + H2O
   note: natural substrates
   ids: KEGG R03937; MetaCyc RXN-1083; BRENDA BR51549
- 2-oxoglutarate reductase (EC 1.1.1.399) [Homo sapiens PHGDH; Saccharomyces cerevisiae S288C SER33, SER3; Escherichia coli K-12 serA; Bacillus subtilis subsp. subtilis str. 168 serA]; phosphoglycerate dehydrogenase (EC 1.1.1.95) [Homo sapiens PHGDH; Mus musculus Phgdh; Saccharomyces cerevisiae S288C SER33, SER3; Escherichia coli K-12 serA; Arabidopsis thaliana PGDH1, PGDH2, PGDH3; Bacillus subtilis subsp. subtilis str. 168 serA]; L-2-hydroxyglutarate dehydrogenase (EC 1.1.99.2) [Homo sapiens L2HGDH; Mus musculus L2hgdh; Arabidopsis thaliana L2HGDH]: (R)-2-hydroxyglutarate + NAD+ = 2-oxoglutarate + NADH + H+
   note: natural substrates
   ids: MetaCyc KETOGLUTREDUCT-RXN; SABIO-RK 15201; BRENDA BR51640
- glutaconate CoA-transferase (EC 2.8.3.12): acetyl-CoA + (R)-2-hydroxyglutarate = acetate + (R)-2-hydroxyglutaryl-1-CoA
   note: natural substrates
   ids: MetaCyc RXN-1082; BRENDA BS360577
- butanoyl-CoA dehydrogenase complex (NAD+, ferredoxin) (EC 1.3.1.109): butanoyl-CoA + 2 NAD+ + 2 reduced ferredoxin [iron-sulfur] cluster = (E)-but-2-enoyl-CoA + 2 NADH + 2 oxidized ferredoxin [iron-sulfur] cluster
   note: natural substrates, generic, protein
   ids: MetaCyc RXN-16834; BRENDA BR53263
- 3-hydroxybutyryl-CoA dehydrogenase (EC 1.1.1.157) [Bacillus subtilis subsp. subtilis str. 168 mmgB]; 3-hydroxy-2-methylbutyryl-CoA dehydrogenase (EC 1.1.1.178) [Homo sapiens HSD17B10; Mus musculus Hsd17b10]; 3-hydroxyacyl-CoA dehydrogenase (EC 1.1.1.35) [Homo sapiens EHHADH, HSD17B10, HADH; Mus musculus Ehhadh, Hsd17b10, Hadh; Escherichia coli K-12 fadB, fadJ; Arabidopsis thaliana AIM1, MFP2; Bacillus subtilis subsp. subtilis str. 168 fadN]; acetoacetyl-CoA reductase (EC 1.1.1.36): (S)-3-hydroxybutyryl-CoA + NAD+ = acetoacetyl-CoA + NADH
   note: natural substrates
   ids: KEGG R01975; MetaCyc RXN-11662; SABIO-RK 2018; BRENDA BS188053
- propionate CoA-transferase (EC 2.8.3.1); 5-hydroxypentanoate CoA-transferase (EC 2.8.3.14); acetate CoA-transferase (EC 2.8.3.8) [Escherichia coli K-12 atoA, atoD, ydiF]; butyrate-acetoacetate CoA-transferase (EC 2.8.3.9): butyryl-CoA + acetate = acetyl-CoA + butanoate
   note: natural substrates
   ids: KEGG R01179; MetaCyc R11-RXN; BRENDA BS358809
- acetyl-CoA C-myristoyltransferase (EC 2.3.1.155) [Homo sapiens SCP2, ACAA1; Mus musculus Scp2, Acaa1a, Acaa1b]; acetyl-CoA C-acyltransferase (EC 2.3.1.16) [Homo sapiens HADHB, SCP2, ACAA1, ACAA2; Mus musculus Hadhb, Scp2, Acaa1a, Acaa1b, Acaa2; Saccharomyces cerevisiae S288C POT1; Escherichia coli K-12 fadA, fadI; Arabidopsis thaliana KAT1, PED1, KAT5; Bacillus subtilis subsp. subtilis str. 168 fadA]; [acyl-carrier-protein] S-acetyltransferase (EC 2.3.1.38) [Homo sapiens FASN; Mus musculus Fasn; Saccharomyces cerevisiae S288C FAS1]; acetyl-CoA C-acetyltransferase (EC 2.3.1.9) [Homo sapiens ACAT2, ACAA1, ACAT1, ACAA2; Mus musculus Acat2, Acaa1a, Acaa1b, Acat1, Acaa2; Saccharomyces cerevisiae S288C ERG10; Escherichia coli K-12 atoB, yqeF; Arabidopsis thaliana ACCT1, ACCT2; Bacillus subtilis subsp. subtilis str. 168 mmgA]; hydroxymethylglutaryl-CoA reductase (NADPH) (EC 1.1.1.34) [Homo sapiens HMGCR; Mus musculus Hmgcr; Saccharomyces cerevisiae S288C HMG1, HMG2; Arabidopsis thaliana HMG1, HMG2]: 2 acetyl-CoA = CoA + acetoacetyl-CoA
   note: natural substrates
   ids: KEGG R00238; MetaCyc ACETYL-COA-ACETYLTRANSFER-RXN; SABIO-RK 531; BRENDA BR44092
Gene names in square brackets are Swiss-Prot proteins with that EC number.